compound 6 [PMID: 34553947]
Type: synthetic organic

Targets:
- beta-secretase 1 [BACE1] (inhibitor, inhibition, selective; pKi 9.9; human; PMID 34553947)
- beta-secretase 2 [BACE2] (inhibitor; pKi 6.7; human; PMID 34553947)